SLC2A13 (Homo sapiens): relations recorded in Comparative Toxicogenomics Database
Pathway Commons computed the links between genes from records about chemicals. Many just mean that two genes share a chemical or a treatment in the cited papers.

SLC2A13 has its expression controlled by NOG [PMID 27188386]; PIK3CA [PMID 20453058].
SLC2A13 is affected by CGP 52608 [PMID 28238834]; FR900359 [PMID 37730182]; Manganese [PMID 17175027]; N(alpha)-methyl-L-tryptophan [PMID 31054353]; Resveratrol [PMID 23557933]; aflatoxin B1 [PMID 27153756]; aristolochic acid A [PMID 33212167]; benzo[a]pyrene [PMID 20106945, 21632981, 27901495]; benzo[a]pyrene diol epoxide I [PMID 19150397]; bisphenol A [PMID 29275510, 31601247]; cinnamaldehyde [PMID 19524605]; cisplatin [PMID 27392435]; cyclosporin A [PMID 20106945]; dorsomorphin [PMID 27188386]; ethyl methanesulfonate [PMID 23649840]; fonofos [PMID 22847954]; fulvestrant [PMID 31601247]; geldanamycin [PMID 26705709]; lead(0) [PMID 28903495]; manganese(II) chloride [PMID 17175027]; methyl methanesulfonate [PMID 23649840]; ozone [PMID 35430440]; paracetamol [PMID 29067470, 33387578]; parathion [PMID 22847954]; perfluorooctane-1-sulfonic acid [PMID 27153767].
SLC2A13 is affected by phenylmercury acetate [PMID 26272509, 27188386]; silicon dioxide [PMID 34973136]; terbufos [PMID 22847954]; trichostatin A [PMID 24935251, 26272509, 27188386]; valproic acid [PMID 19101580, 23179753, 24383497, 24935251, 25979313, 26272509 and 3 more]; vorinostat [PMID 27188386].
SLC2A13 is in a complex with RORA.